Pathway: L-arabinose degradation via L-arabinitol
Organism: Scheffersomyces stipitis (strain ATCC 58785 / CBS 6054 / NBRC 10063 / NRRL Y-11545) (Yeast) (Pichia stipitis)

Class: Carbohydrate degradation

Sub-pathway: D-xylulose 5-phosphate from L-arabinose (fungal route)
Step 4 of 5: D-xylulose reductase, gene XYL2, UniProt P22144, EC 1.1.1.9
  xylitol + NAD(+) = D-xylulose + NADH + H(+) [RHEA:20433]
  Cofactors: Zn(2+)
